BAMBI: pathway-derived functional interactions
Reactome functional interaction network. Organism: Homo sapiens.

BAMBI inhibits (-) [inhibition, same complex, shared input] TGFBR2.
BAMBI inhibits (-) [inhibition] FKBP1A, TGFBR3.
BAMBI is acted on by [expression control] SMAD1.
BAMBI is functionally linked, without direction, to [same complex, same reaction, shared input] TGFBR1.
BAMBI is functionally linked, without direction, to [same complex, shared input] BMPR1A, BMPR1B, SMAD7, TGFB1.
BAMBI is functionally linked, without direction, to [shared input] AHSG, BMP2, BMP4, BMP6, BMP7, BMPR2, CER1, CHRD, CHRDL1, FST, GREM1, HJV, NOG, RGMA, RGMB, SOSTDC1.